Equation: a sphingoid 1-phosphate + H2O = a sphingoid base + phosphate
Participants:
- a sphingoid 1-phosphate [sphingoid 1-phosphate(1−)]: CHEBI:76941; formula C3H8NO5PR, charge -1; SMILES *[C@@H](O)[C@@H]([NH3+])COP(=O)([O-])[O-]
- H2O [water]: CHEBI:15377; formula H2O, charge 0; SMILES O
- a sphingoid base [sphingoid base(1+)]: CHEBI:84410; formula C3H9NO2R, charge 1; SMILES *[C@@H](O)[C@@H]([NH3+])CO
- phosphate [hydrogenphosphate]: CHEBI:43474; formula HO4P, charge -2; SMILES O=P([O-])([O-])O
Reaction SMILES (left to right): *[C@@H](O)[C@@H]([NH3+])COP(=O)([O-])[O-].[H]O[H]>>*[C@@H](O)[C@@H]([NH3+])CO.O=P([O-])([O-])O
Status: approved, chemically balanced.
General form of 4 reaction(s):
- sphinganine 1-phosphate + H2O = sphinganine + phosphate (RHEA:27514)
- sphing-4-enine 1-phosphate + H2O = sphing-4-enine + phosphate (RHEA:27518)
- (4R)-hydroxysphinganine 1-phosphate + H2O = (4R)-hydroxysphinganine + phosphate (RHEA:33067)
- sphinga-4E,14Z-dienine-1-phosphate + H2O = sphinga-4E,14Z-dienine + phosphate (RHEA:63948)

Literature: PMID:31916624

Enzyme classification: EC 3.1.3.114, Hydrolases; Acting on ester bonds; Phosphoric monoester hydrolases
Cross-references: Reactome R-HSA-428664.5
Rhea entry RHEA:63952.
